a cis-delta19-37-hydroxy-38-methyl-C57:1-[acp] (cpd28386) in ModelSEED biochemistry

formula C71H136N3O10PR2S, charge 0; SMILES *[NH2+][C@@H](COP(=O)([O-])OCC(C)(C)[C@@H](O)C(=O)NCCC(=O)NCCSC(=O)CCCCCCCCCCCCCCCCC/C=C\CCCCCCCCCCCCCCCCC(O)C(C)CCCCCCCCCCCCCCCCCC)C(*)=O

Synonyms: cis-D19-37-OH-38-Me-C57-1-ACPs

MetaCyc cis-D19-37-OH-38-Me-C57-1-ACPs

Formed in:
- a cis,cis-delta19-37-C56:2-[acp] <=> a cis-delta19-37-hydroxy-38-methyl-C57:1-[acp] (rxn26597, EC 2.1.1.-)
- H2O + S-Adenosyl-L-methionine + a cis,cis-delta19-37-C56:2-[acp] <=> S-Adenosyl-homocysteine + H+ + a cis-delta19-37-hydroxy-38-methyl-C57:1-[acp] (rxn46811)
Consumed in:
- a cis-delta19-37-hydroxy-38-methyl-C57:1-[acp] <=> a cis-methoxy-C59-meroacyl-[acp] (rxn26598, EC 2.1.1.-)
- a cis-delta19-37-hydroxy-38-methyl-C57:1-[acp] <=> a trans-delta18-37-hydroxy-38-methyl-C58:1-[acp] (rxn26624, EC 2.1.1.-)
- S-Adenosyl-L-methionine + a cis-delta19-37-hydroxy-38-methyl-C57:1-[acp] <=> S-Adenosyl-homocysteine + H+ + a trans-delta18-37-hydroxy-38-methyl-C58:1-[acp] (rxn43973)
- S-Adenosyl-L-methionine + a cis-delta19-37-hydroxy-38-methyl-C57:1-[acp] <=> S-Adenosyl-homocysteine + H+ + a cis-delta19-37-methoxy-38-methyl-C57:1-[acp] (rxn44782)